A KEGG ortholog group

[Functional classification]
* KEGG Orthology (KO) > Brite Hierarchies > Protein families: signaling and cellular processes > Pattern recognition receptors
* KEGG Orthology (KO) > Brite Hierarchies > Protein families: signaling and cellular processes > CD molecules
* KEGG Orthology (KO) > Brite Hierarchies > Protein families: signaling and cellular processes > Lectins
* Pattern recognition receptors > Membrane-bound pattern recognition receptors > C-type lectin receptors
* CD molecules > Proteins
* Lectins > C-Type lectins > Asialoglycoprotein and DC receptors

This ortholog is C-type lectin domain family 10 member A.
KEGG ortholog K06721
Symbol: CLEC10A, CLECSF13, CLECSF14, CD301

[Genes in model organisms]
* Homo sapiens (human): CLEC10A
* Mus musculus (house mouse): Clec10a, Mgl2
* Rattus norvegicus (rat): Clec10a
* Danio rerio (zebrafish): asgr1a, asgr1b

[References]
* Suzuki N et al. Molecular cloning and expression of cDNA encoding human macrophage C-type lectin. Its unique carbohydrate binding specificity for Tn antigen. J Immunol 156:128-35 (1996) PMID:8598452
